Ctnnb1 (MGI:MGI:88276)
Organism: Mus musculus
Type: Gene Ontology causal activity model

Annotated activities:
- Ctnnb1 has RNA polymerase II-specific DNA-binding transcription factor binding; input Prop1 [PMID 16678101]
- Ctnnb1 has RNA polymerase II-specific DNA-binding transcription factor binding; input Tcf4 [PMID 22665494]
- Ctnnb1 has alpha-catenin binding [PMID 12432063]
- Ctnnb1 has cadherin binding; input Cdh1 [PMID 15023525]
- Ctnnb1 has cadherin binding [PMID 10330403]
- Ctnnb1 has chromatin binding; input Tafa5 [PMID 21350016]
- Ctnnb1 has chromatin binding; input Gata6; occurs in heart [PMID 20159597]
- Ctnnb1 has chromatin binding; input Defa1; occurs in paneth cell; occurs in small intestine crypt of lieberkuhn [PMID 15778706]
- Ctnnb1 has chromatin binding; input Pou1f1; occurs in future neurohypophysis [PMID 16678101]
- Ctnnb1 has chromatin binding; input Axin2 [PMID 16678101]
- Ctnnb1 has chromatin binding; input Ccn1 [PMID 16581771]
- Ctnnb1 has chromatin binding; input Defa5; occurs in paneth cell; occurs in small intestine crypt of lieberkuhn [PMID 15778706]
- Ctnnb1 has chromatin binding; input Sox17 [PMID 23824574]
- Ctnnb1 has chromatin binding; input Bmp4; occurs in epithelial cell of lung; occurs in lung [PMID 15907834]
- Ctnnb1 has chromatin binding; input Pla2g7 [PMID 21350016]
- Ctnnb1 has chromatin binding; input Sox2 [PMID 21512031]
- Ctnnb1 has chromatin binding; input C1qtnf12 [PMID 21350016]
- Ctnnb1 has chromatin binding [PMID 19690384]
- Ctnnb1 has chromatin binding; input Snai2 [PMID 21512031]
- Ctnnb1 has chromatin binding; input Edar [PMID 19619491]
- Ctnnb1 has chromatin binding; input Pou3f2 [PMID 15024079]
- Ctnnb1 has chromatin binding; input Hesx1 [PMID 16678101]
- Ctnnb1 has chromatin binding; input Ihh [PMID 16818445]
- Ctnnb1 has chromatin binding; input Lef1 [PMID 16678101]
- Ctnnb1 has chromatin binding; input Hes2 [PMID 19620969]
- Ctnnb1 has chromatin binding; input Mycn; occurs in epithelial cell of lung; occurs in lung [PMID 15907834]
- Ctnnb1 has chromatin binding; input Wnt11 [PMID 17767158]
- Ctnnb1 acts causally upstream of or within positive regulation of transcription by RNA polymerase II (input Mycn) [PMID 15907834]
- Ctnnb1 acts causally upstream of or within regulation of transcription by RNA polymerase II (input Fgf8) [PMID 20043884]
- Ctnnb1 acts causally upstream of or within osteoclast differentiation (occurs in vertebra; results in acquisition of features of osteoclast) [PMID 15866165]
- Ctnnb1 acts causally upstream of or within renal inner medulla development (results in development of medullary renal tubule) [PMID 19060336]
- Ctnnb1 acts causally upstream of or within regulation of cell population proliferation (occurs in genital tubercle) [PMID 18635608]
- Ctnnb1 acts causally upstream of or within negative regulation of chondrocyte differentiation (occurs in humerus) [PMID 16818445]
- Ctnnb1 acts causally upstream of or within positive regulation of transcription by RNA polymerase II (input Pou3f2) [PMID 15024079]
- Ctnnb1 acts causally upstream of or within genitalia morphogenesis [PMID 18635608]
- Ctnnb1 acts causally upstream of or within pancreas development (results in development of pancreas) [PMID 16192304]
- Ctnnb1 acts causally upstream of or within osteoclast differentiation (occurs in forelimb long bone; results in acquisition of features of osteoclast) [PMID 15866165]
- Ctnnb1 acts causally upstream of or within negative regulation of DNA-templated transcription (input Runx2) [PMID 15866163]
- Ctnnb1 acts causally upstream of or within lung cell differentiation (occurs in lung) [PMID 19805295]
- Ctnnb1 acts causally upstream of or within negative regulation of oligodendrocyte differentiation [PMID 19503085]
- Ctnnb1 acts causally upstream of or within cell maturation (results in maturation of chondrocyte) [PMID 15576404]
- Ctnnb1 acts causally upstream of or within regulation of cell population proliferation (occurs in primordial germ cell of gonad) [PMID 17055474]
- Ctnnb1 acts causally upstream of or within negative regulation of neuron apoptotic process [PMID 22956852]
- Ctnnb1 acts causally upstream of or within osteoclast differentiation (occurs in hindlimb long bone; results in acquisition of features of osteoclast) [PMID 15866165]
- Ctnnb1 acts causally upstream of or within embryonic hindlimb morphogenesis (results in morphogenesis of hindlimb) [PMID 12923052]
- Ctnnb1 acts causally upstream of or within renal outer medulla development (results in development of medullary renal tubule) [PMID 19060336]
- Ctnnb1 acts causally upstream of or within positive regulation of DNA-templated transcription (input Lef1) [PMID 15866163]
- Ctnnb1 acts causally upstream of or within cell differentiation (occurs in intestinal villus; results in acquisition of features of goblet cell) [PMID 15131783]
- Ctnnb1 acts causally upstream of or within dorsal/ventral pattern formation (occurs in telencephalon) [PMID 15708565]
- Ctnnb1 acts causally upstream of or within hair follicle morphogenesis (results in morphogenesis of hair follicle) [PMID 24309208]
- Ctnnb1 acts causally upstream of or within dorsal/ventral axis specification (occurs in hindlimb bud ectoderm) [PMID 12923052]
- Ctnnb1 acts causally upstream of or within positive regulation of transcription by RNA polymerase II (input Msgn1) [PMID 21750544]
- Ctnnb1 acts causally upstream of or within hair follicle morphogenesis [PMID 11371349]
- Ctnnb1 acts causally upstream of or within positive regulation of DNA-templated transcription (input Hnf1a) [PMID 15866163]
- Ctnnb1 acts causally upstream of or within branching involved in ureteric bud morphogenesis [PMID 17537789]
- Ctnnb1 acts causally upstream of or within positive regulation of transcription by RNA polymerase II (input Bmp4) [PMID 15907834]
- Ctnnb1 acts causally upstream of or within positive regulation of epithelial cell proliferation involved in prostate gland development [PMID 12813461]
- Ctnnb1 acts causally upstream of or within positive regulation of mesenchymal cell proliferation (occurs in lung) [PMID 18533146]
- Ctnnb1 acts causally upstream of or within synapse organization [PMID 14622577]
- Ctnnb1 acts causally upstream of or within forebrain development (results in development of telencephalon) [PMID 15708565]
- Ctnnb1 acts causally upstream of or within male genitalia development (results in development of genital tubercle of male) [PMID 19282366]
- Ctnnb1 acts causally upstream of or within bone resorption [PMID 15866165]
- Ctnnb1 acts causally upstream of or within trachea morphogenesis [PMID 18692041]
- Ctnnb1 acts causally upstream of or within cell maturation [PMID 17706960]
- Ctnnb1 acts causally upstream of or within synaptic vesicle transport [PMID 14622577]
- Ctnnb1 acts causally upstream of or within branching involved in blood vessel morphogenesis [PMID 12975353]
- Ctnnb1 acts causally upstream of or within positive regulation of transcription by RNA polymerase II (input Defa1) [PMID 15778706]
- Ctnnb1 acts causally upstream of or within limb development (results in development of hindlimb) [PMID 12569130]
- Ctnnb1 acts causally upstream of or within negative regulation of DNA-templated transcription (input Sox9) [PMID 15866163]
- Ctnnb1 acts causally upstream of or within positive regulation of epithelial to mesenchymal transition [GO_REF:0000008]
- Ctnnb1 acts causally upstream of or within embryonic axis specification [PMID 9230313]
- Ctnnb1 acts causally upstream of or within regulation of secondary heart field cardioblast proliferation [PMID 19620969]
- Ctnnb1 acts causally upstream of or within odontogenesis of dentin-containing tooth [PMID 15866165]
- Ctnnb1 acts causally upstream of or within positive regulation of DNA-templated transcription [PMID 16936075]
- Ctnnb1 acts causally upstream of or within oocyte development (occurs in ovary; results in development of primary oocyte) [PMID 20454446]
- Ctnnb1 acts causally upstream of or within regulation of apoptotic process [PMID 20043884]
- Ctnnb1 acts causally upstream of or within proximal/distal pattern formation [PMID 12885771]
- Ctnnb1 acts causally upstream of or within renal inner medulla development (results in development of renal medullary interstitium) [PMID 19060336]
- Ctnnb1 acts causally upstream of or within canonical Wnt signaling pathway (occurs in mesenchymal stem cell; occurs in renal medullary interstitium) [PMID 19060336]
- Ctnnb1 acts causally upstream of or within central nervous system vasculogenesis [PMID 19023080]
- Ctnnb1 acts causally upstream of or within positive regulation of epithelial cell differentiation (occurs in lung alveolus) [PMID 16040629]
- Ctnnb1 acts causally upstream of or within cell-matrix adhesion (occurs in alimentary system epithelium) [PMID 15131783]
- Ctnnb1 acts causally upstream of or within hair cycle process [PMID 11371349]
- Ctnnb1 acts causally upstream of or within renal outer medulla development (results in development of renal medullary interstitium) [PMID 19060336]
- Ctnnb1 acts causally upstream of or within embryonic heart tube development [PMID 18231602]
- Ctnnb1 acts causally upstream of or within canonical Wnt signaling pathway (occurs in chondrocyte; occurs in humerus) [PMID 16818445]
- Ctnnb1 acts causally upstream of or within morphogenesis of embryonic epithelium [PMID 16102745]
- Ctnnb1 acts causally upstream of or within regulation of cell population proliferation [PMID 12235125]
- Ctnnb1 acts causally upstream of or within in utero embryonic development [PMID 19204372]
- Ctnnb1 acts causally upstream of or within kidney development [PMID 17537789]
- Ctnnb1 acts causally upstream of or within skin development (results in development of skin) [PMID 19718027]
- Ctnnb1 acts causally upstream of or within cell morphogenesis (part of epithelial cell development; occurs in lens pit; results in morphogenesis of epithelial cell) [PMID 16102745]
- Ctnnb1 acts causally upstream of or within epithelial cell differentiation involved in prostate gland development (occurs in prostate epithelium; results in acquisition of features of epithelial cell) [PMID 12813461]
- Ctnnb1 acts causally upstream of or within neural plate development [PMID 22102609]
- Ctnnb1 acts causally upstream of or within embryonic hindlimb morphogenesis [PMID 18231602]
- Ctnnb1 acts causally upstream of or within heart development [PMID 12464179]
- Ctnnb1 acts causally upstream of or within layer formation in cerebral cortex [PMID 20503375]
- Ctnnb1 acts causally upstream of or within positive regulation of mesenchymal cell proliferation (occurs in bronchus smooth muscle) [PMID 18231602]
- Ctnnb1 acts causally upstream of or within thymus development (results in development of thymus) [PMID 16025118]
- Ctnnb1 acts causally upstream of or within lung development [PMID 12885771]
- Ctnnb1 acts causally upstream of or within canonical Wnt signaling pathway (occurs in integumental system; occurs in epidermal cell) [PMID 19619491]
- Ctnnb1 acts causally upstream of or within anterior/posterior axis specification (occurs in embryo) [PMID 10662781]
- Ctnnb1 acts causally upstream of or within renal vesicle formation [PMID 17537789]
- Ctnnb1 acts causally upstream of or within regulation of osteoblast differentiation (occurs in femur) [PMID 15802266]
- Ctnnb1 acts causally upstream of or within canonical Wnt signaling pathway (occurs in primary oocyte; occurs in ovary) [PMID 20454446]
- Ctnnb1 acts causally upstream of or within neuron migration (occurs in cerebral cortex; results in movement of CNS neuron (sensu Vertebrata)) [PMID 21937711]
- Ctnnb1 acts causally upstream of or within trachea formation (results in formation of anatomical entity respiratory tract) [PMID 19805295]
- Ctnnb1 acts causally upstream of or within cell differentiation (occurs in pancreas; results in acquisition of features of acinar cell) [PMID 16192304]
- Ctnnb1 acts causally upstream of or within negative regulation of mesenchymal to epithelial transition involved in metanephros morphogenesis [PMID 17537789]
- Ctnnb1 acts causally upstream of or within negative regulation of DNA-templated transcription [PMID 12551949]
- Ctnnb1 acts causally upstream of or within positive regulation of fibroblast growth factor receptor signaling pathway [PMID 18231602, PMID 18533146]
- Ctnnb1 acts causally upstream of or within T cell differentiation (occurs in spleen) [PMID 14608382]
- Ctnnb1 acts causally upstream of or within skeletal system development (results in development of limb long bone) [PMID 15866163]
- Ctnnb1 acts causally upstream of or within endoderm formation (results in formation of anatomical entity definitive endoderm) [PMID 12194849]
- Ctnnb1 acts causally upstream of or within positive regulation of DNA-templated transcription (input Cul4a) [PMID 19056892]
- Ctnnb1 acts causally upstream of or within nephron tubule formation [PMID 17537789]
- Ctnnb1 acts causally upstream of or within positive regulation of transcription by RNA polymerase II (input Gata6) [PMID 20159597]
- Ctnnb1 acts causally upstream of or within canonical Wnt signaling pathway (occurs in lung) [PMID 19690384]
- Ctnnb1 acts causally upstream of or within cell fate determination (occurs in telencephalon; results in determination of CNS neuron (sensu Vertebrata)) [PMID 15708565]
- Ctnnb1 acts causally upstream of or within positive regulation of determination of dorsal identity [PMID 18316368]
- Ctnnb1 acts causally upstream of or within negative regulation of osteoclast differentiation [PMID 15866165]
- Ctnnb1 acts causally upstream of or within regulation of T cell proliferation [PMID 14608382]
- Ctnnb1 acts causally upstream of or within T cell differentiation in thymus (occurs in thymus) [PMID 16025118]
- Ctnnb1 acts causally upstream of or within cell fate specification (results in specification of chondrocyte) [PMID 15866163]
- Ctnnb1 acts causally upstream of or within regulation of myelination [PMID 19515974]
- Ctnnb1 acts causally upstream of or within intracellular protein localization (primary input Apc) [PMID 16621792]
- Ctnnb1 acts causally upstream of or within positive regulation of transcription by RNA polymerase II (input Defa5) [PMID 15778706]
- Ctnnb1 acts causally upstream of or within positive regulation of transcription by RNA polymerase II (input Dct) [PMID 15729346]
- Ctnnb1 acts causally upstream of or within negative regulation of apoptotic signaling pathway [PMID 15131783, PMID 20454446]
- Ctnnb1 acts causally upstream of or within lung-associated mesenchyme development (results in development of lung) [PMID 18533146]
- Ctnnb1 acts causally upstream of or within chemical synaptic transmission [PMID 14622577]
- Ctnnb1 acts causally upstream of or within mesenchymal cell proliferation involved in lung development (occurs in lung; acts on population of smooth muscle myoblast) [PMID 17128274]
- Ctnnb1 acts causally upstream of or within epithelial tube branching involved in lung morphogenesis [PMID 18231602]
- Ctnnb1 acts causally upstream of or within metanephros morphogenesis [PMID 19060336]
- Ctnnb1 acts causally upstream of or within mesenchymal cell proliferation involved in lung development [PMID 18231602]
- Ctnnb1 acts causally upstream of or within positive regulation of transcription by RNA polymerase II (input Dll4) [PMID 20627076]
- Ctnnb1 acts causally upstream of or within canonical Wnt signaling pathway [PMID 16678101]
- Ctnnb1 acts causally upstream of or within regulation of osteoblast differentiation (occurs in skeleton) [PMID 15576404]
- Ctnnb1 acts causally upstream of or within embryonic foregut morphogenesis (results in morphogenesis of foregut) [PMID 18692041]
- Ctnnb1 acts causally upstream of or within limb development (results in development of forelimb) [PMID 12569130]
- Ctnnb1 acts causally upstream of or within hair follicle morphogenesis (results in morphogenesis of vibrissa follicle) [PMID 24309208]
- Ctnnb1 acts causally upstream of or within regulation of gene expression [PMID 22102609]
- Ctnnb1 acts causally upstream of or within fungiform papilla formation (results in formation of anatomical entity fungiform papillae) [PMID 17128274]
- Ctnnb1 acts causally upstream of or within hemopoiesis [PMID 12717450]
- Ctnnb1 acts causally upstream of or within positive regulation of cell population proliferation [PMID 19690384]
- Ctnnb1 acts causally upstream of or within regulation of cell differentiation [PMID 12717450]
- Ctnnb1 acts causally upstream of or within branching involved in blood vessel morphogenesis (occurs in retina blood vessel) [PMID 19154719]
- Ctnnb1 acts causally upstream of or within adherens junction organization (occurs in tail future spinal cord) [PMID 19129494]
- Ctnnb1 acts causally upstream of or within positive regulation of osteoblast differentiation [PMID 15866163]
- Ctnnb1 acts causally upstream of or within endoderm formation [PMID 23824574]
- Ctnnb1 acts causally upstream of or within gastrulation with mouth forming second [PMID 8582267]
- Ctnnb1 acts causally upstream of or within cell population proliferation (occurs in alimentary system epithelium) [PMID 15131783]
- Ctnnb1 acts causally upstream of or within glial cell fate determination [PMID 17706960]
- Ctnnb1 acts causally upstream of or within regulation of epithelial cell differentiation (occurs in prostate epithelium) [PMID 12813461]
- Ctnnb1 acts causally upstream of or within endodermal cell fate commitment (occurs in foregut diverticulum endoderm; results in commitment to endodermal cell) [PMID 12194849]
- Ctnnb1 acts causally upstream of or within canonical Wnt signaling pathway (occurs in foregut) [PMID 19686689]
- Ctnnb1 acts causally upstream of or within positive regulation of transcription by RNA polymerase II [PMID 16678101]
- Ctnnb1 acts causally upstream of or within tissue homeostasis [PMID 18635608]
- Ctnnb1 acts causally upstream of or within embryonic forelimb morphogenesis (results in morphogenesis of elbow joint primordium) [PMID 15371327]
- Ctnnb1 acts causally upstream of or within negative regulation of cell differentiation [PMID 15866163]
- Ctnnb1 acts causally upstream of or within fungiform papilla formation (results in formation of anatomical entity taste bud) [PMID 17128274]
- Ctnnb1 acts causally upstream of or within lung induction [PMID 19686689]
- Ctnnb1 acts causally upstream of or within embryonic digit morphogenesis [PMID 12923052]
- Ctnnb1 acts causally upstream of or within positive regulation of branching involved in lung morphogenesis [PMID 18533146]
- Ctnnb1 acts causally upstream of or within canonical Wnt signaling pathway (occurs in osteoblast) [PMID 15781477]
- Ctnnb1 acts causally upstream of or within negative regulation of cell differentiation (occurs in latero-nasal process) [PMID 16102745]
- Ctnnb1 acts causally upstream of or within regulation of transcription by RNA polymerase II [PMID 12464179]
- Ctnnb1 acts causally upstream of or within regulation of osteoclast differentiation (occurs in femur) [PMID 15802266]
- Ctnnb1 acts causally upstream of or within oviduct development [PMID 17532316]
- Ctnnb1 acts causally upstream of or within positive regulation of neuroblast proliferation [PMID 21937711]
- Ctnnb1 acts causally upstream of or within hair follicle placode formation [PMID 11371349]
- Ctnnb1 acts causally upstream of or within positive regulation of MAPK cascade [PMID 16478791]
- Ctnnb1 acts causally upstream of or within osteoclast differentiation (occurs in lower jaw incisor; results in acquisition of features of osteoclast) [PMID 15866165]
- Ctnnb1 acts causally upstream of or within cell-cell adhesion [PMID 16102745]
- Ctnnb1 acts causally upstream of or within ectoderm development (results in development of embryo ectoderm) [PMID 8582267]
- Ctnnb1 acts causally upstream of or within smooth muscle cell differentiation (occurs in lung) [PMID 19690384]
- Ctnnb1 acts causally upstream of or within positive regulation of gene expression [PMID 19690384]
- Ctnnb1 acts causally upstream of or within cell fate specification (results in specification of osteoblast) [PMID 15866163]
- Ctnnb1 acts causally upstream of or within vasculature development (occurs in central nervous system) [PMID 19129494]
- Ctnnb1 acts causally upstream of or within vasculogenesis [PMID 18231602]
- Ctnnb1 acts causally upstream of or within lens morphogenesis in camera-type eye [PMID 16102745]
- Ctnnb1 acts causally upstream of or within animal organ development (results in development of urethra of male) [PMID 18635608]
- Ctnnb1 acts causally upstream of or within positive regulation of endothelial cell differentiation [PMID 18231602]
- Ctnnb1 acts causally upstream of or within hair follicle placode formation (results in formation of anatomical entity skin) [PMID 19619491]
- Ctnnb1 acts causally upstream of or within negative regulation of transcription by RNA polymerase II (input Foxa2) [PMID 16040629]
- Ctnnb1 has protein binding; input Axin2 [PMID 9554852]
- Ctnnb1 has protein binding; input Specc1l [PMID 26787558]
- Ctnnb1 has protein binding; input Cdh2; occurs in brain [PMID 15834408]
- Ctnnb1 has protein binding; input Bcl9l [PMID 15574752]
- Ctnnb1 has protein binding; input Sox9 [PMID 19725955]
- Ctnnb1 has protein binding; input Lef1 [PMID 18202148]
- Ctnnb1 has protein binding; input Apc [PMID 12874278]
- Ctnnb1 has protein binding; input Bcl9 [PMID 15574752]
- Ctnnb1 has protein binding; input Cdh1 [PMID 16368433]
- Ctnnb1 has protein binding [PMID 11104755]
- Ctnnb1 has protein binding; input Nf2 [PMID 12695331]
- Ctnnb1 has protein binding; input Kif3b; occurs in brain [PMID 15834408]
- Ctnnb1 has protein binding; input Axin1 [PMID 18632848]
- Ctnnb1 has protein binding; input Ctnnbip1 [PMID 12874278]
- Ctnnb1 has protein binding; input Neurl2 [PMID 14960280]
- Ctnnb1 has protein binding; input Ctnnb1 [PMID 17535849]
- Ctnnb1 has protein binding; input Sox2 [PMID 15781477]
- Ctnnb1 has protein binding; input Kifap3; occurs in brain [PMID 15834408]
- Ctnnb1 has protein binding; input Tcf4 [PMID 22665494]
- Ctnnb1 has protein binding; input Tax1bp3 [PMID 12874278]
- Ctnnb1 has protein binding; input Esr1 [PMID 18202148]
- Ctnnb1 has protein binding; input Ctnnd1; occurs in brain [PMID 15834408]
- Ctnnb1 has protein binding; input Gsk3b [PMID 12874278]
- Ctnnb1 has protein binding; input Tcf7l1 [PMID 18202148]
- Ctnnb1 has protein binding; input Pbxip1; occurs in cytoplasm [PMID 30659184]
- Ctnnb1 has protein binding; input Yap1 [PMID 21512031]
- Ctnnb1 has protein binding; input Pbxip1; occurs in nucleus [PMID 30659184]
- Ctnnb1 has protein binding; input Csnk2a1 [PMID 12432063]
- Ctnnb1 has protein binding; input Ctnna1 [PMID 8555428]
- Ctnnb1 has protein binding; input Tcf7l2 [PMID 12861022]
- Edar has signaling receptor activity; part of cytokine-mediated signaling pathway [PMID 19619491]
- Ctnnb1 has transcription coactivator activity [PMID 12235125]
- Ctnnb1 has transcription coactivator activity; part of canonical Wnt signaling pathway; positively regulates (+) signaling receptor activity [PMID 19619491]
- Ctnnb1 has transcription coactivator activity; input Cul4a [PMID 19056892]
- Ctnnb1 has transcription factor binding; input Prop1 [PMID 16678101]
Other statements:
- Ctnnb1 (located in Z disc (part of cell of skeletal muscle; part of diaphragm)) [PMID 8821035]
- Ctnnb1 (located in Z disc (part of heart; part of cardiac muscle cell)) [PMID 8821035]
- Ctnnb1 (located in adherens junction (part of compacted morula; part of blastoderm cell)) [PMID 11731229]
- Ctnnb1 (located in adherens junction (part of embryo; part of blastoderm cell)) [PMID 11731229]
- Ctnnb1 (located in adherens junction (part of ependymal cell; part of brain ventricle; part of apicolateral plasma membrane)) [PMID 29211732]
- Ctnnb1 (located in adherens junction (part of extraembryonic visceral endoderm)) [PMID 23824574]
- Ctnnb1 (located in adherens junction (part of hindgut epithelium; part of gut endothelial cell)) [PMID 15645444]
- Ctnnb1 (located in adherens junction (part of neurecto-epithelial cell)) [PMID 16892058]
- Ctnnb1 (located in adherens junction (part of primitive endoderm)) [PMID 23824574]
- Ctnnb1 (located in adherens junction (part of skin)) [PMID 15775979]
- Ctnnb1 (located in adherens junction) [PMID 15148305]
- Ctnnb1 (located in apical junction complex (part of neurecto-epithelial cell; part of neural tube)) [PMID 16249236]
- Ctnnb1 (located in apical junction complex (part of reticular membrane; part of Deiter's cell)) [PMID 17130295]
- Ctnnb1 (located in apical junction complex) [PMID 17666436]
- Ctnnb1 (located in apical part of cell (part of corpus striatum; part of CNS neuron (sensu Vertebrata))) [PMID 15037549]
- Ctnnb1 (located in apical part of cell (part of epithelial cell; part of cerebral cortex)) [PMID 14758363]
- Ctnnb1 (located in apical part of cell (part of neurecto-epithelial cell; part of neural tube)) [PMID 16249236]
- Ctnnb1 (located in apical part of cell) [PMID 23863479]
- Ctnnb1 (located in apicolateral plasma membrane (part of ependymal cell; part of brain ventricle)) [PMID 29211732]
- Ctnnb1 (located in basolateral plasma membrane (part of cochlear inner hair cell)) [PMID 20016102]
- Ctnnb1 (located in basolateral plasma membrane (part of epithelial cell; part of small intestine crypt of lieberkuhn)) [PMID 17671182]
- Ctnnb1 (located in basolateral plasma membrane (part of intestinal villus; part of epithelial cell)) [PMID 17671182]
- Ctnnb1 (located in basolateral plasma membrane (part of luminal epithelial cell of mammary gland)) [PMID 20089884]
- Ctnnb1 (located in basolateral plasma membrane (part of metanephros)) [PMID 9950951]
- Ctnnb1 (located in basolateral plasma membrane (part of pancreas)) [PMID 15226261]
- Ctnnb1 (located in basolateral plasma membrane (part of tracheal epithelial cell)) [PMID 12885771]
- Ctnnb1 (located in basolateral plasma membrane) [PMID 14625387]
- Ctnnb1 (located in bicellular tight junction (part of reticular membrane; overlaps Deiter's cell; overlaps cochlear outer hair cell)) [PMID 17130295]
- Ctnnb1 (located in cell projection membrane) [PMID 16621792]
- Ctnnb1 (located in cell-cell junction (overlaps epithelial cell)) [PMID 24191021]
- Ctnnb1 (located in cell-cell junction (part of epithelial cell of lung)) [PMID 21377456]
- Ctnnb1 (located in cell-cell junction (part of metanephros)) [PMID 9950951]
- Ctnnb1 (located in cell-cell junction (part of morula cell)) [PMID 12181493]
- Ctnnb1 (located in cell-cell junction (part of submandibular gland primordium epithelium; part of epithelial cell)) [PMID 18816447]
- Ctnnb1 (located in cell-cell junction) [PMID 20089884]
- Ctnnb1 (located in cytoplasm (part of ectodermal cell; part of hindlimb bud)) [PMID 12923052]
- Ctnnb1 (located in cytoplasm (part of epidermis)) [PMID 16489008]
- Ctnnb1 (located in cytoplasm (part of oocyte; part of ovary)) [PMID 15525667]
- Ctnnb1 (located in cytoplasm (part of osteoblast)) [PMID 19213727]
- Ctnnb1 (located in cytoplasm (part of tongue)) [PMID 17128274]
- Ctnnb1 (located in cytoplasm) [PMID 12235125]
- Ctnnb1 (located in cytosol (part of myoblast)) [PMID 15673614]
- Ctnnb1 (located in cytosol) [PMID 12055200]
- Ctnnb1 (located in fascia adherens (part of left ventricle cardiac muscle; part of cardiac muscle cell)) [PMID 16481394]
- Ctnnb1 (located in intercalated disc (part of heart; part of cardiac muscle cell)) [PMID 17535849]
- Ctnnb1 (located in lamellipodium) [PMID 14657280]
- Ctnnb1 (located in lateral plasma membrane (part of colon epithelium)) [PMID 15645444]
- Ctnnb1 (located in lateral plasma membrane) [GO_REF:0000008]
- Ctnnb1 (located in membrane (part of cardiac muscle cell; part of heart)) [PMID 8821035]
- Ctnnb1 (located in membrane (part of prostate epithelium; part of basal cell)) [PMID 15987773]
- Ctnnb1 (located in membrane (part of testis)) [PMID 22139371]
- Ctnnb1 (located in membrane) [PMID 12055200]
- Ctnnb1 (located in microvillus membrane (part of gut; part of gut endothelial cell)) [PMID 16439479]
- Ctnnb1 (located in nucleus (part of chondrocyte)) [PMID 15866163]
- Ctnnb1 (located in nucleus (part of ectodermal cell; part of hindlimb bud)) [PMID 12923052]
- Ctnnb1 (located in nucleus (part of epidermis)) [PMID 16489008]
- Ctnnb1 (located in nucleus (part of epithelial cell; part of left lung epithelium)) [PMID 17560563]
- Ctnnb1 (located in nucleus (part of gut; part of gut endothelial cell)) [PMID 16439479]
- Ctnnb1 (located in nucleus (part of hepatocyte)) [PMID 23740243]
- Ctnnb1 (located in nucleus (part of intestinal epithelial cell)) [PMID 23266329]
- Ctnnb1 (located in nucleus (part of lower leg muscle)) [PMID 18978355]
- Ctnnb1 (located in nucleus (part of mammary gland epithelium; part of glandular secretory epithelial cell)) [PMID 16678815]
- Ctnnb1 (located in nucleus (part of mesenchymal stem cell; part of elbow mesenchyme)) [PMID 15371327]
- Ctnnb1 (located in nucleus (part of mesenchymal stem cell; part of mammary mesenchyme)) [PMID 16678815]
- Ctnnb1 (located in nucleus (part of neural stem cell; part of cerebral cortex ventricular layer)) [PMID 16858399]
- Ctnnb1 (located in nucleus (part of neural tube)) [PMID 19850029]
- Ctnnb1 (located in nucleus (part of osteoblast)) [PMID 31222549]
- Ctnnb1 (located in nucleus (part of pancreas; part of acinar cell)) [PMID 17596282]
- Ctnnb1 (located in nucleus (part of paneth cell; part of small intestine crypt of lieberkuhn)) [PMID 15778706]
- Ctnnb1 (located in nucleus (part of right lung epithelium; part of epithelial cell)) [PMID 17560563]
- Ctnnb1 (located in nucleus (part of small intestine crypt of lieberkuhn)) [PMID 17615359]
- Ctnnb1 (located in nucleus (part of tongue)) [PMID 17128274]
- Ctnnb1 (located in nucleus (part of trophoblast cell; part of chorioallantoic placenta)) [PMID 23610556]
- Ctnnb1 (located in nucleus) [PMID 25535395]
- Ctnnb1 (located in plasma membrane (part of cerebral cortex ventricular layer; part of neural stem cell)) [PMID 16858399]
- Ctnnb1 (located in plasma membrane (part of intestinal epithelial cell)) [PMID 23266329]
- Ctnnb1 (located in plasma membrane (part of lactocyte)) [PMID 12040017]
- Ctnnb1 (located in plasma membrane (part of liver; part of hepatocyte)) [PMID 16740478]
- Ctnnb1 (located in plasma membrane (part of neurecto-epithelial cell)) [PMID 16962386]
- Ctnnb1 (located in plasma membrane (part of pancreas; part of acinar cell)) [PMID 17596282]
- Ctnnb1 (located in plasma membrane (part of spinal cord)) [PMID 19966784]
- Ctnnb1 (located in plasma membrane (part of trophectodermal cell; part of trophectoderm)) [PMID 16418220]
- Ctnnb1 (located in plasma membrane) [PMID 8853988]
- Ctnnb1 (part of beta-catenin destruction complex) [PMID 10318824]
- Ctnnb1 (part of catenin complex) [PMID 8853988]
- Ctnnb1 (part of protein-containing complex) [PMID 22083958]
- Ctnnb1 (part of transcription regulator complex (part of future pituitary)) [PMID 16678101]
- Ctnnb1 (part of transcription regulator complex (part of pituitary gland)) [PMID 16678101]
- Ctnnb1 (part of transcription regulator complex) [PMID 12464179]